Regulon: RbkR regulon
Organism: Haloferax volcanii DS2
Source: RegPrecise 3
Regulator type: Transcription factor
Size: 2 genes in 1 operons
Method: comparative genomics reconstruction; positions are relative to the first gene's start codon
Biological process: Riboflavin biosynthesis
Effector: Flavin mononucleotide
Regulator family: [Other]
Regulator locus tag: HVO_0326
Regulog: RbkR - Halobacteriales

Regulated operons:
- rbkR-ribB. Site: GCATTCCACTTACGATACGC at -49 (score 4.9). Genes: rbkR (HVO_0326): DNA-binding HTH domain in riboflavin kinase / CTP-dependent archaeal riboflavin kinase; ribB (HVO_0327): 3,4-dihydroxy-2-butanone 4-phosphate synthase.
